Reaction: UDP + H(+) + Glcalpha1->2Glcalpha1->3acyl2Gro = UDP-alpha-D-glucose + 1,2-Diacyl-3-O-(alpha-D-glucopyranosyl)-sn-glycerol
Mass and charge balanced.

The same reaction in each source database:
- ModelSEED: UDP-glucose + 1,2-Diacyl-3-O-(alpha-D-glucopyranosyl)-sn-glycerol = UDP + Glcalpha1->2Glcalpha1->3acyl2Gro

Names: UDP-glucose:1,2-diacyl-3-O-(alpha-D-glucopyranosyl)-sn-glycerol (1->2) glucosyltransferase; (1->2) glucosyltransferase; R05164; UDP-glucose:1,2-diacyl-3-O-(alpha-D-glucopyranosyl)-sn-glycerol; diglucosyl diacylglycerol synthase (1,2-linking)
EC numbers: 2.4.1.208 (diglucosyl diacylglycerol synthase (1,2-linking))
Source identifiers: ModelSEED rxn06869
MetaNetX MNXR152409
